Organism: Pseudomonas aeruginosa PAO1
Location: Cytoplasmic
General function: metabolic process
Specific function: oxidoreductase activity

Gene Ontology:
Function: oxidoreductase activity
Process: metabolic process

Protein: probable short-chain dehydrogenase (PA4162)